uncharacterized protein
KEGG ortholog K09804

Functional classification:
KEGG Orthology (KO) > Not Included in Pathway or Brite > Poorly characterized > Function unknown

Cross-references:
COG: COG2952
